Cell type: Epidermis, leaf
Species: Brassica rapa
Database: GreenCells
Tissue: leaf

Markers from single-cell data (lncRNA) (8):
- BRAP_LNC000674
- BRAP_LNC003044
- LOC108869768 (uncharacterized LOC108869768)
- LOC103847973 (uncharacterized LOC103847973)
- LOC117132835 (uncharacterized LOC117132835)
- LOC108871231 (uncharacterized LOC108871231)
- BRAP_LNC006300
- BRAP_LNC004837
